[Prothrombin]-Propionic acid (Prothrombin, F2, UniProt P00734)

Organism: Homo sapiens
Cofactors: Propionic acid
EC: 3.4.21.5

Reactions it takes part in
Reduced Vitamin K (phylloquinone) + [Prothrombin]-Propionic acid + Oxygen + Carbon dioxide => Vitamin K1 2,3-epoxide + [Prothrombin]-Methylmalonic acid + Water; catalysed by Vitamin K-dependent gamma-carboxylase